A biochemical reaction

## Equation
2-Hydroxy-cis-hex-2,4-dienoate + H2O <=> 4-Hydroxy-2-oxohexanoic acid

## Compounds
  H2O (C00001, H2O)
  4-Hydroxy-2-oxohexanoic acid (C06762, C6H10O4)
  2-Hydroxy-cis-hex-2,4-dienoate (C11354, C6H8O3)

## Substrate-product pairs
  4-Hydroxy-2-oxohexanoic acid / 2-Hydroxy-cis-hex-2,4-dienoate (RC02676)

## Pathways
  Xylene degradation (map00622)
  Steroid degradation (map00984)
  Metabolic pathways (map01100)
  Microbial metabolism in diverse environments (map01120)
  Degradation of aromatic compounds (map01220)

## Modules
  Catechol meta-cleavage, catechol => acetyl-CoA / 4-methylcatechol => propanoyl-CoA (M00569)

The reaction described above: 4-hydroxy-2-oxohexanoate hydro-lyase
KEGG reaction R05864

## Enzymes
  2-hydroxyhexa-2,4-dienoate hydratase (EC 4.2.1.132)

## Orthologs
  2-oxopent-4-enoate/cis-2-oxohex-4-enoate hydratase (bphH, xylJ, K18364)
